3-aminohexane + NADP(+) + H2O = hexan-3-one + NH4(+) + NADPH + H(+)
Rhea reaction RHEA:76943

Left side:
- 3-aminohexane [hexan-3-aminium]: CHEBI:195479; formula C6H16N, charge 1; SMILES CCCC([NH3+])CC
- NADP(+) [NADP(3−)]: CHEBI:58349; formula C21H25N7O17P3, charge -3; SMILES NC(=O)c1ccc[n+]([C@@H]2O[C@H](COP(=O)([O-])OP(=O)([O-])OC[C@H]3O[C@@H](n4cnc5c(N)ncnc54)[C@H](OP(=O)([O-])[O-])[C@@H]3O)[C@@H](O)[C@H]2O)c1
- H2O [water]: CHEBI:15377; formula H2O, charge 0; SMILES O
Right side:
- hexan-3-one [3-hexanone]: CHEBI:89891; formula C6H12O, charge 0; SMILES CCCC(=O)CC
- NH4(+) [ammonium]: CHEBI:28938; formula H4N, charge 1; SMILES [NH4+]
- NADPH [NADPH(4−)]: CHEBI:57783; formula C21H26N7O17P3, charge -4; SMILES NC(=O)C1=CN([C@@H]2O[C@H](COP(=O)([O-])OP(=O)([O-])OC[C@H]3O[C@@H](n4cnc5c(N)ncnc54)[C@H](OP(=O)([O-])[O-])[C@@H]3O)[C@@H](O)[C@H]2O)C=CC1
- H(+) [hydron]: CHEBI:15378; formula H, charge 1; SMILES [H+]
Reaction SMILES (left to right): CCCC([NH3+])CC.NC(=O)C1=CC=C[N+]([C@@H]2O[C@H](COP(=O)([O-])OP(=O)([O-])OC[C@H]3O[C@@H](N4C=NC5=C4N=CN=C5N)[C@H](OP(=O)([O-])[O-])[C@@H]3O)[C@@H](O)[C@H]2O)=C1.[H]O[H]>>CCCC(=O)CC.[H][N+]([H])([H])[H].NC(=O)C1=CN([C@@H]2O[C@H](COP(=O)([O-])OP(=O)([O-])OC[C@H]3O[C@@H](N4C=NC5=C4N=CN=C5N)[C@H](OP(=O)([O-])[O-])[C@@H]3O)[C@@H](O)[C@H]2O)C=CC1.[H+]
Status: approved, chemically balanced.
Comment: Published in: Mayol, O., Bastard, K., Beloti, L., Frese, A., Turkenburg, J.P., Petit, J.L., Mariage, A., Debard, A., Pellouin, V., Perret, A., de Berardinis, V., Zaparucha, A., Grogan, G. and Vergne-Vaxelaire, C. A family of native amine dehydrogenases for the asymmetric reductive amination of ketones. Nature Catalysis 2 (2019) 324–333. DOI:10.1038/s41929-019-0249-z
Specific form of: a secondary alkyl amine + NADP(+) + H2O = a ketone + NH4(+) + NADPH + H(+) (RHEA:74179)
